# GOLDSTEIN_PK12LAMMER-KINASE_UP

Organism: Arabidopsis thaliana
Source: PlantGSEA

Upregulated  Transcripts in the PK12 LAMMER Kinase Overexpression Line (Table 1 PubmedID:12671088)

Alternative splicing is a major contributor to genome complexity, playing a significant role in various cellular functions, including signal transduction, immunity, and development. The spliceosomal machinery is responsible for the processing of nuclear RNA. Several splicing factors associated with this complex are phosphorylated by kinases that possess a conserved LAMMER motif. We demonstrate in BY-2 tobacco cells a novel role for the LAMMER motif in the maintenance of proper subnuclear localization. Furthermore, high expression of the LAMMER kinase in Arabidopsis plants modulated the alternative splicing of specific endogenous genes and resulted in abnormal plant development and a novel transcriptome profile. A prominent feature was the upregulation of genes that play a role in protein turnover, suggesting a moderating function for these gene products in the control of alternative splicing events. Together, these results demonstrate alternative splicing modulation as a result of phosphorylation activity, providing an opportunity to study its global effect on the plasticity of plant development and gene expression at the organism level.

Genes (17):
- AT1G34750 (Protein phosphatase 2C family protein)
- AT1G72910 (Toll-Interleukin-Resistance (TIR) domain-containing protein)
- AT2G45300 (RNA 3'-terminal phosphate cyclase/enolpyruvate transferase, alpha/beta)
- AT3G09440 (Heat shock protein 70 (Hsp 70) family protein)
- AT5G10760 (Eukaryotic aspartyl protease family protein)
- BIP1 (heat shock protein 70 (Hsp 70) family protein)
- ECR1 (E1 C-terminal related 1)
- ECS1 (ECS1)
- EDS16 (ADC synthase superfamily protein)
- EXT3 (extensin 3)
- F3H (flavanone 3-hydroxylase)
- FUS12 (proteasome family protein)
- GSTF6 (glutathione S-transferase 6)
- GSTF7 (glutathione S-transferase 7)
- MT1A (metallothionein 1A)
- SHD (Chaperone protein htpG family protein)
- TIR (toll/interleukin-1 receptor-like protein)

Authors: Liming Lai and Xijin Ge
Collection: Literature
